Glutathione conjugation

Organism: Homo sapiens
Source: Reactome R-HSA-156590; GO: glutathione derivative biosynthetic process (GO:1901687)

Glutathione S-Transferases (GSTs; EC 2.5.1.18) are another major set of phase II conjugation enzymes. They can be found in the cytosol as well as being microsomal membrane-bound. Cytosolic GSTs are encoded by at least 5 gene families (alpha, mu, pi, theta and zeta GST) whereas membrane-bound enzymes are encoded by single genes. Soluble GSTs are homo- or hetero-dimeric enzymes (approximately 25KDa subunits) which can act on a wide range of endogenous and exogenous electrophiles. GSTs mediate conjugation using glutathione (GSH), a tripeptide synthesized from its precursor amino acids gamma-glutamate, cysteine and glycine. A generalized reaction is
RX + GSH -> HX + GSR
Glutathione conjugates are excreted in bile and converted to cysteine and mercapturic acid conjugates in the intestine and kidneys. GSH is the major, low molecular weight, non-protein thiol synthesized de novo in mammalian cells. As well as taking part in conjugation reactions, GSH also has antioxidant ability and can metabolize endogenous and exogenous compounds. The nucleophilic GSH attacks the electrophilic substrate forming a thioether bond between the cysteine residue of GSH and the electrophile. The result is generally a less reactive and more water-soluble conjugate that can be easily excreted. In some cases, GSTs can activate compounds to reactive species such as certain haloalkanes and haloalkenes. Substrates for GSTs include epoxides, alkenes and compounds with electrophilic carbon, sulfur or nitrogen centres. There are two types of conjugation reaction with glutathione: displacement reactions where glutathione displaces an electron-withdrawing group and addition reactions where glutathione is added to activated double bond structures or strained ring systems.

Part of: Phase II - Conjugation of compounds
Child pathways:
- Glutathione synthesis and recycling

Steps (the source gives no order; links and order are inferred where one step's product is used by another):

(1) ESD dimer hydrolyses S-FGSH to GSH
Inputs: H2O + S-FGSH
Outputs: GSH + formate
Location: endoplasmic reticulum lumen
Catalyst: ESD dimer, S-formylglutathione hydrolase activity (EC 3.1.2.12)
S-formylglutathione hydrolase (ESD, esterase D) is a homodimeric enzyme in the ER lumen of red blood cells that can hydrolyse S-formylglutathione (S-FGSH) to glutathione (GSH) and formate (Hopkinson et al. 1973, Eiberg & Mohr 1986). It is also able to hydrolyse 4-methylumbelliferyl acetate (not shown here).
Where:
  S-FGSH = S-formylglutathione
  GSH = glutathione
  ESD dimer = complex of 2 ESD
Evidence (PubMed): 3770744, 4768551
Leads to: step 2

(2) MGST trimers conjugate GSH with luminal substrates
Inputs: electrophilic substrate + GSH
Outputs: electrophilic substrate:SG
Location: endoplasmic reticulum lumen
Catalyst: MGST trimers [endoplasmic reticulum membrane], glutathione transferase activity (EC 2.5.1.18)
The microsomal glutathione S-transferases (MGSTs) catalyse the nucleophilic attack by reduced glutathione (GSH) on nonpolar compounds that contain an electrophilic C, N, or S atom. Three major families of proteins are widely distributed in nature. The cytosolic and mitochondrial GST families comprise soluble enzymes that are only distantly related whilst the third family comprises microsomal GST, referred to as membrane-associated proteins in eicosanoid and glutathione (MAPEG) metabolism. Three members of this family function as detoxification enzymes, MGST1-3 (DeJong et al. 1988, Kelner et al. 1996, Jakobsson et al. 1996, Jakobsson et al. 1997). Electron crystallography studies in rat Mgst1 indicate these enzymes function as homotrimers (Holm et al. 2002). Both aflatoxin B1 exo- and endo-epoxides (AFXBO and AFNBO) conjugate with glutathione. These conjugates are eventually excreted in urine as mercapturic acids.
Where:
  electrophilic substrate = any of AFXBO, EtO, NABQI
  AFXBO = aflatoxin B1 exo-8,9-epoxide
  EtO = oxirane
  NABQI = N-acetyl-1,4-benzoquinone imine
  electrophilic substrate:SG = any of Aflatoxin exo-8,9-oxide glutathione conjugate, S-(2-hydroxyethyl)glutathione, ACAP-GSH
  Aflatoxin exo-8,9-oxide glutathione conjugate = 8,9-dihydro-8-(S-glutathionyl)-9-hydroxyaflatoxin B1
  ACAP-GSH = acetaminophen glutathione conjugate
  MGST trimers = any of MGST1 trimer, MGST2 trimer, MGST3 trimer
  MGST1 trimer = complex of 3 MGST1(1-155)
  MGST2 trimer = complex of 3 MGST2
  MGST3 trimer = complex of 3 MGST3
Evidence (PubMed): 3372534, 8703034, 8812420, 9278457, 11904223
Follows, from another pathway: Ethylene oxidized to Ethylene oxide (in Xenobiotics); Acetaminophen oxidised to N-acetylbenzoquinoneimine (NAPQI) (in CYP2E1 reactions); GSS:Mg2+ dimer synthesizes GSH (in Glutathione synthesis and recycling); CYP1A2,3A4,3A5,2A13 oxidise AFB1 to AFXBO (in Aflatoxin activation and detoxification)

(3) AKR1A1 oxidises BaPtDHD to BaP-7,8-dione
Inputs: BaPtDHD + NADP+
Outputs: NADPH + BaP-7,8-dione
Location: cytosol
Catalyst: AKR1A1, alcohol dehydrogenase (NADP+) activity (EC 1.1.1.2)
Polycyclic aromatic hydrocarbons (PAHs) are pro-carcinogens which require further metabolic activation to ellicit their harmful effects. Aldo-keto reductases (AKRs) such as alcohol dehydrogenase [NADP+] (AKR1A1) can catalyse the oxidation of proximate carcinogenic PAH trans-dihydrodiols to reactive and redox active PAH o-quinones. Redox-cycling of PAH o-quinones generate reactive oxygen species and subsequent oxidative DNA damage. The proximate PAH carcinogen benzo[a]pyrene-7,8-trans-dihydrodiol (BaPtDHD) is oxidised by AKR1A1 to yield BaP-7,8-catechol which is unstable and auto-oxidises to yield BaP-7,8-dione (Zhang et al. 2012).
Where:
  BaPtDHD = benzo[a]pyrene-cis-7,8-dihydrodiol
  BaP-7,8-dione = benzo[a]pyrene-7,8-dione
Evidence (PubMed): 23162467

(4) Glutathione conjugation of cytosolic substrates
Inputs: GSH + Electrophilic substrate
Outputs: electrophilic substrate:SG
Location: cytosol
Catalyst: GST dimers, glutathione transferase activity (EC 2.5.1.18)
The glutathione S-transferases (GSTs) catalyze the nucleophilic attack by reduced glutathione (GSH) on nonpolar compounds that contain an electrophilic carbon, nitrogen, or sulphur atom. Their substrates include halogenonitrobenzenes, arene oxides, quinones, and alpha, beta-unsaturated carbonyls. Three major families of proteins are widely distributed in nature. Two of these, the cytosolic and mitochondrial GST, comprise soluble enzymes that are only distantly related whilst the third family comprises microsomal GST, referred to as membrane-associated proteins in eicosanoid and glutathione (MAPEG) metabolism.
At least 16 cytosolic GST subunits exist in human which are all in a dimeric form. Based on amino acid sequence similarities, seven classes of cytosolic GST are recognized in mammalian species; Alpha, Mu, Pi, Sigma, Theta, Omega, and Zeta (2–5). As well as being homodimers, the Alpha and Mu classes are also able to form heterodimers so a large number of isozymes are possible from all cytosolic GST subunits (Sinning et al. 1993, LeTrong et al. 2002, Ahmad et al. 1993, Pastore et al. 1998, Tars et al. 2010, Bruns et al. 1999, Balogh et al. 2010, Morel et al. 2002, Li et al. 2005, Patskovsky et al. 2006, Raghunathan et al. 1994, Patskovsky et al. 1999, Comstock et al. 1994, Board et al. 2000, Zhou et al. 2011, Zhou et al. 2012, Sun et al. 2011, Tars et al. 2006, Rossjohn et al. 1998, Polekhina et al. 2001, Inoue et al. 2003). Typical electrophilic substrates are chosen as examples for which the majority of the cytosolic GST isozymes act on.
Where:
  Electrophilic substrate = any of BPDE, NABQI, CDNB
  BPDE = benzo[a]pyrene diol epoxide I
  CDNB = 1-chloro-2,4-dinitrobenzene
  GST dimers = any of GSTA1 dimer, GSTA2 dimer, GSTA3 dimer, GST A4 dimer, GSTM1 dimer, GSTM2 dimer, GSTM3 dimer, GSTM4 dimer, GSTM5 dimer, GSTO1 dimer, GSTO2 dimer, GSTP1 dimer, GSTT1 dimer, GSTT2B dimer, GSTZ1 dimer, HPGDS dimer, GSTA1:GSTA2, GSTT2 dimer, GSTA5 dimer
  GSTA1 dimer = complex of 2 GSTA1
  GSTA2 dimer = complex of 2 GSTA2(2-222)
  GSTA3 dimer = complex of 2 GSTA3
  GST A4 dimer = complex of 2 GSTA4
  GSTM1 dimer = complex of 2 GSTM1
  GSTM2 dimer = complex of 2 GSTM2
  GSTM3 dimer = complex of 2 GSTM3
  GSTM4 dimer = complex of 2 GSTM4
  GSTM5 dimer = complex of 2 GSTM5
  GSTO1 dimer = complex of 2 GSTO1
  GSTO2 dimer = complex of 2 GSTO2
  GSTP1 dimer = complex of 2 GSTP1
  GSTT1 dimer = complex of 2 GSTT1
  GSTT2B dimer = complex of 2 GSTT2B
  GSTZ1 dimer = complex of 2 GSTZ1
  HPGDS dimer = complex of 2 HPGDS
  GSTA1:GSTA2 = complex of GSTA2(2-222), GSTA1
  GSTT2 dimer = complex of 2 GSTT2
  GSTA5 dimer = complex of 2 GSTA5
Evidence (PubMed): 8203914, 10329152, 16548513, 12627223, 10783391, 21668448, 16081649, 20085333, 21106529, 8431482, 11327815, 9551553, 16298388, 20083122, 12042665, 22522127, 8331657, 9839448, 8182750, 12211029, 10587441
Follows, from another pathway: GSS:Mg2+ dimer synthesizes GSH (in Glutathione synthesis and recycling)

(5) GSTK1 dimer transfers GS from GSH to CDNB
Inputs: CDNB + GSH
Outputs: DNPSG + HCl
Location: mitochondrial matrix
Catalyst: GSTK1 dimer, glutathione transferase activity (EC 2.5.1.18)
Glutathione S-transferase Kappa isozyme (GSTK1) is widely expressed in human tissues and exists as a dimer in mitochondria and peroxisomes. It has high activity towards aryl halides such as the model substrate 1-chloro-2,4-dinitrobenzene (CDNB) to which it can conjugate with glutathionate (GS-) from glutathione (GSH) (Morel et al. 2004). Mouse, rat and human possess only one GST Kappa isozyme.
Where:
  DNPSG = S-(2,4-dinitrophenyl)glutathione(1-)
  HCl = hydrogen chloride
  GSTK1 dimer = complex of 2 GSTK1(1-226)
Evidence (PubMed): 14742434

Participating genes (sub-pathways included) (37): AKR1A1, CHAC1, CHAC2, CNDP2, ESD, GCLC, GCLM, GGCT, GGT1, GGT3P, GGT5, GGT6, GGT7, GSS, GSTA1, GSTA2, GSTA3, GSTA4, GSTA5, GSTK1, GSTM1, GSTM2, GSTM3, GSTM4, GSTM5, GSTO1, GSTO2, GSTP1, GSTT1, GSTT2, GSTT2B, GSTZ1, HPGDS, MGST1, MGST2, MGST3, OPLAH